Regulon: MetR regulon
Organism: Marinobacter sp. ELB17
Source: RegPrecise 3
Regulator type: Transcription factor
Regulation mode: repressor (activator)
Size: 2 genes in 2 operons
Method: comparative genomics reconstruction; positions are relative to the first gene's start codon
Biological process: Methionine biosynthesis
Effector: Homocysteine
Regulator family: LysR
Regulator locus tag: MELB17_19816
Regulog: MetR - Oceanospirillales/Alteromonadales

Regulated operons:
Operon metR
  Sites: ATGGTATTATTTCAC at -65 (score 4.1); ATGAATTCTATTCAC at -44 (score 4.9)
  metR (MELB17_19816): Homocysteine-responsive transcriptional regulator of methionine metabolism, LysR family
Operon metE
  Sites: GTGAATAGAATTCAT at -67 (score 4.9); GTGAAATAATACCAT at -46 (score 4.1)
  metE (MELB17_19821): 5-methyltetrahydropteroyltriglutamate--homocysteine methyltransferase (EC 2.1.1.14)
